Reaction: Digalactosyldiacylglycerol (1-(9Z,12Z)-octadecadienoyl,2-(7Z,10Z,13Z)-hexadecatrienoyl, 18:2(9Z,12Z)/16:3(7Z,10Z,13Z)) (MNXM146275) + an oxidized ferredoxin [iron-sulfur] cluster (MNXM178) + O2 (MNXM735438) + 4 NADPH (MNXM738702) = Digalactosyldiacylglycerol (1-(9Z,12Z,15Z)-octadecatrienoyl,2-(7Z,10Z,13Z)-hexadecatrienoyl, 18:3(9Z,12Z,15Z)/16:3(7Z,10Z,13Z)) (MNXM146279) + a reduced ferredoxin [iron-sulfur] cluster (MNXM169) + 4 NADP(+) (MNXM5) + 2 H2O (WATER)
Not balanced or not checked.
Compounds:
- Digalactosyldiacylglycerol (1-(9Z,12Z)-octadecadienoyl,2-(7Z,10Z,13Z)-hexadecatrienoyl, 18:2(9Z,12Z)/16:3(7Z,10Z,13Z)) (MNXM146275; biggM:dgdg1829Z12Z1637Z10Z13Z)
- an oxidized ferredoxin [iron-sulfur] cluster (MNXM178; metacycM:Oxidized-ferredoxins), Fe2S2*8, charge 2, SMILES [*][*][Fe+3]1([*][*])[S-2][Fe+3]([*][*])([*][*])[S-2]1
- O2 (MNXM735438; chebi:15379), O2, charge 0, SMILES O=O
- NADPH (MNXM738702; chebi:57783), C21H26N7O17P3, charge -4, SMILES NC(=O)C1=CN([C@@H]2O[C@H](COP(=O)([O-])OP(=O)([O-])OC[C@H]3O[C@@H](N4C=NC5=C4N=CN=C5N)[C@H](OP(=O)([O-])[O-])[C@@H]3O)[C@@H](O)[C@H]2O)C=CC1
- Digalactosyldiacylglycerol (1-(9Z,12Z,15Z)-octadecatrienoyl,2-(7Z,10Z,13Z)-hexadecatrienoyl, 18:3(9Z,12Z,15Z)/16:3(7Z,10Z,13Z)) (MNXM146279; biggM:dgdg1839Z12Z15Z1637Z10Z13Z)
- a reduced ferredoxin [iron-sulfur] cluster (MNXM169; metacycM:Reduced-ferredoxins), Fe2S2*8, charge 1, SMILES [*][*][Fe+2]1([*][*])[S-2][Fe+3]([*][*])([*][*])[S-2]1
- NADP(+) (MNXM5; chebi:58349), C21H25N7O17P3, charge -3, SMILES NC(=O)C1=CC=C[N+]([C@@H]2O[C@H](COP(=O)([O-])OP(=O)([O-])OC[C@H]3O[C@@H](N4C=NC5=C4N=CN=C5N)[C@H](OP(=O)([O-])[O-])[C@@H]3O)[C@@H](O)[C@H]2O)=C1
- H2O (WATER; mnx:WATER), H2O, charge 0, SMILES [H]O[H]

The same reaction in each source database:
- BiGG: Digalactosyldiacylglycerol (1-(9Z,12Z,15Z)-octadecatrienoyl,2-(7Z,10Z,13Z)-hexadecatrienoyl, 18:3(9Z,12Z,15Z)/16:3(7Z,10Z,13Z)) + Reduced ferredoxin + 2 H2O H2O + 4 Nicotinamide adenine dinucleotide phosphate = Digalactosyldiacylglycerol (1-(9Z,12Z)-octadecadienoyl,2-(7Z,10Z,13Z)-hexadecatrienoyl, 18:2(9Z,12Z)/16:3(7Z,10Z,13Z)) + Oxidized ferredoxin + 4 Nicotinamide adenine dinucleotide phosphate - reduced + O2 O2
- ModelSEED: 4 NADPH + O2 + Oxidizedferredoxin + Digalactosyldiacylglycerol (1-(9Z,12Z)-octadecadienoyl,2-(7Z,10Z,13Z)-hexadecatrienoyl, 18:2(9Z,12Z)/16:3(7Z,10Z,13Z)) = 2 H2O + 4 NADP + Reducedferredoxin + Digalactosyldiacylglycerol (1-(9Z,12Z,15Z)-octadecatrienoyl,2-(7Z,10Z,13Z)-hexadecatrienoyl, 18:3(9Z,12Z,15Z)/16:3(7Z,10Z,13Z))

Names: Omega-3 desaturase (18:3(9Z,12Z,15Z)/16:3(7Z,10Z,13Z)) (DGDG); omega-3 desaturase (18:3(9Z,12Z,15Z)/16:3(7Z,10Z,13Z)) (DGDG); R_DGDGW3DS1839Z12Z15Z1637Z10Z13Z1

Source identifiers: BiGG DGDGW3DS1839Z12Z15Z1637Z10Z13Z1, ModelSEED rxn34921
MetaNetX MNXR97303
